Benztropine
Homo sapiens, Comparative Toxicogenomics Database, MeSH D001590

Benztropine results in decreased expression of protein:
- ACTR3, AK1, ANXA5, ANXA6, ASNS, ATP6V1B2, BCAR1, BSG, CALD1, CALU, CCT7, CD276, CHD4, CNP, COPS4, CORO1B, CPNE3, CSTF2, DCD, DGCR6, DPYSL2, DYNC1LI1, EIF3H, EIF6, ENO1, EPN1, EPS8, EWSR1, EZR, FLT1, G6PD, GFPT1, GTF2E1, HNRNPD, IDI1, KCTD12, KHDRBS1, KIF5C, KTN1, MAP4, MAPRE1, MBOAT7, MDH1, NAT10, NCBP1, NECTIN2, NSF, NSFL1C, NUP54, OGDH, P4HB, PAG1, PARP1, PCBP2, PCDHGA2, PCMT1, PDCL3, PDIA3, PDLIM5, PEBP1, PGK1, PHGDH, PPM1F, PRMT1, PSMA1, PSMB7, PSMC1, PTK7, PUF60, QDPR, RACK1, RPL7A, RPS3, SARS1, SCCPDH, SDCBP, SF1, SF3B3, SGCA, SLC2A1, SMARCB1, SREK1, STIM1, STIP1, STRAP, SUCLG1, SUMO2, SYNCRIP, TAGLN2, TBCB, TCAF1, TLN2, TMPO, CNOT12, TOMM34, TPM2, TPM3, TPR, TRIM28, TXLNA, U2AF2, UBAP2L, UBQLN2, UCHL3, UGDH, USO1, VASP, WDR12, XIRP2, ZFR, ZKSCAN7 (PMID 34122009)

Benztropine results in increased expression of protein:
- ACOT2, ACTBL2, ANXA7, ASPH, ATP2A3, ATXN10, CCAR1, CCDC121, CENPV, CRTAP, CUL2, DCPH1, DCTN2, DHCR24, DLAT, DLG2, DNAJB11, EIF2S3, EIF3L, EIF5B, ERH, FABP3, FLOT2, GLRX3, GPI, GTPBP4, H2AC20, H2AJ, HACD3, HADHB, HARS1, HSD17B12, KPNA4, LACTB2, LIPA, LMOD2, MAP1S, MIF, MYH3, NNMT, NOC2L, NUP153, NUP50, OLA1, PCNP, PFN1, PMPCA, PNMA1, PPA1, PPP3CA, PSMC3, PSMD7, PTCD3, PWP2, PYCR1, RPL19, RPL30, RPS27, RPS27A, RUVBL2, SEC61B, SEC63, SERPINB4, SLC25A6, SNRNP200, SNRPA, SNRPD2, SRSF5, TOP1MT, TTYH2, TUBB, TYMS, UBC, UBE2NL, USP14, UTP18, YWHAQ (PMID 34122009)

Benztropine results in increased expression of mRNA:
- BMP6, CXCL8, IL24, MET, PID1, SLPI (PMID 32816093)

Benztropine results in decreased expression of mRNA:
- IL1A, IL1B, PTGS2 (PMID 32816093)

Benztropine results in decreased activity of protein:
- ABCB4 (PMID 28437613)
- KCNH2 (PMID 28551711)

Interactions in context:
- [Cuprizone co-treated with Benztropine] results in increased expression of ACTR1A protein (PMID 34122009)
- [Cuprizone co-treated with Benztropine] results in decreased expression of ADSL protein (PMID 34122009)
- [Cuprizone co-treated with Benztropine] results in decreased expression of AGPS protein (PMID 34122009)
- [Cuprizone co-treated with Benztropine] results in increased expression of ANXA1 protein (PMID 34122009)
- [Cuprizone co-treated with Benztropine] results in decreased expression of ATP5F1C protein (PMID 34122009)
- [Cuprizone co-treated with Benztropine] results in decreased expression of BAZ1B protein (PMID 34122009)
- [Cuprizone co-treated with Benztropine] results in decreased expression of BLTP1 protein (PMID 34122009)
- [Cuprizone co-treated with Benztropine] results in decreased expression of BRD2 protein (PMID 34122009)
- [Cuprizone co-treated with Benztropine] results in decreased expression of CALD1 protein (PMID 34122009)
- [Cuprizone co-treated with Benztropine] results in increased expression of CAMK2D protein (PMID 34122009)
- [Cuprizone co-treated with Benztropine] results in decreased expression of CAPRIN1 protein (PMID 34122009)
- [Cuprizone co-treated with Benztropine] results in decreased expression of CASP8AP2 protein (PMID 34122009)
- [Cuprizone co-treated with Benztropine] results in increased expression of CBX5 protein (PMID 34122009)
- [Cuprizone co-treated with Benztropine] results in decreased expression of CCT6A protein (PMID 34122009)
- [Cuprizone co-treated with Benztropine] results in decreased expression of CCT8 protein (PMID 34122009)
- [Cuprizone co-treated with Benztropine] results in increased expression of CKB protein (PMID 34122009)
- [Cuprizone co-treated with Benztropine] results in decreased expression of CNP protein (PMID 34122009)
- [Cuprizone co-treated with Benztropine] results in increased expression of COL14A1 protein (PMID 34122009)
- [Cuprizone co-treated with Benztropine] results in increased expression of COL5A2 protein (PMID 34122009)
- [Cuprizone co-treated with Benztropine] results in decreased expression of CORO7 protein (PMID 34122009)
- [Cuprizone co-treated with Benztropine] results in decreased expression of CPSF3 protein (PMID 34122009)
- [Cuprizone co-treated with Benztropine] results in decreased expression of CRYZ protein (PMID 34122009)
- [Cuprizone co-treated with Benztropine] results in decreased expression of CSDE1 protein (PMID 34122009)
- [Cuprizone co-treated with Benztropine] results in decreased expression of CTBP1 protein (PMID 34122009)
- [Cuprizone co-treated with Benztropine] results in decreased expression of CUL4B protein (PMID 34122009)
- [Cuprizone co-treated with Benztropine] results in increased expression of DARS2 protein (PMID 34122009)
- [Cuprizone co-treated with Benztropine] results in increased expression of DAZAP1 protein (PMID 34122009)
- [Cuprizone co-treated with Benztropine] results in decreased expression of DDX17 protein (PMID 34122009)
- [Cuprizone co-treated with Benztropine] results in decreased expression of DDX3X protein (PMID 34122009)
- [Cuprizone co-treated with Benztropine] results in decreased expression of DHX8 protein (PMID 34122009)
- [Cuprizone co-treated with Benztropine] results in decreased expression of DLAT protein (PMID 34122009)
- [Cuprizone co-treated with Benztropine] results in decreased expression of DPP3 protein (PMID 34122009)
- [Cuprizone co-treated with Benztropine] results in increased expression of DPYSL3 protein (PMID 34122009)
- [Cuprizone co-treated with Benztropine] results in decreased expression of EBNA1BP2 protein (PMID 34122009)
- [Cuprizone co-treated with Benztropine] results in decreased expression of EEF1G protein (PMID 34122009)
- [Cuprizone co-treated with Benztropine] results in decreased expression of EIF1AY protein (PMID 34122009)
- [Cuprizone co-treated with Benztropine] results in decreased expression of EIF3B protein (PMID 34122009)
- [Cuprizone co-treated with Benztropine] results in decreased expression of EIF3C protein (PMID 34122009)
- [Cuprizone co-treated with Benztropine] results in decreased expression of EIF3CL protein (PMID 34122009)
- [Cuprizone co-treated with Benztropine] results in decreased expression of EIF3L protein (PMID 34122009)
- [Cuprizone co-treated with Benztropine] results in decreased expression of EIF5 protein (PMID 34122009)
- [Cuprizone co-treated with Benztropine] results in decreased expression of EIF5B protein (PMID 34122009)
- [Cuprizone co-treated with Benztropine] results in decreased expression of EPHB3 protein (PMID 34122009)
- [Cuprizone co-treated with Benztropine] results in increased expression of ERLIN2 protein (PMID 34122009)
- [Cuprizone co-treated with Benztropine] results in decreased expression of EXOSC9 protein (PMID 34122009)
- [Cuprizone co-treated with Benztropine] results in decreased expression of FDPS protein (PMID 34122009)
- [Cuprizone co-treated with Benztropine] results in decreased expression of FYCO1 protein (PMID 34122009)
- [Cuprizone co-treated with Benztropine] results in decreased expression of G3BP2 protein (PMID 34122009)
- [Cuprizone co-treated with Benztropine] results in increased expression of GALNT2 protein (PMID 34122009)
- [Cuprizone co-treated with Benztropine] results in decreased expression of GART protein (PMID 34122009)
- [Cuprizone co-treated with Benztropine] results in decreased expression of GATAD2B protein (PMID 34122009)
- [Cuprizone co-treated with Benztropine] results in increased expression of GDA protein (PMID 34122009)
- [Cuprizone co-treated with Benztropine] results in decreased expression of GGCT protein (PMID 34122009)
- [Cuprizone co-treated with Benztropine] results in decreased expression of GLS protein (PMID 34122009)
- [Cuprizone co-treated with Benztropine] results in decreased expression of GNA12 protein (PMID 34122009)
- [Cuprizone co-treated with Benztropine] results in increased expression of GOLGA4 protein (PMID 34122009)
- [Cuprizone co-treated with Benztropine] results in decreased expression of GOLGB1 protein (PMID 34122009)
- [Cuprizone co-treated with Benztropine] results in increased expression of GOT2 protein (PMID 34122009)
- [Cuprizone co-treated with Benztropine] results in decreased expression of GPKOW protein (PMID 34122009)
- [Cuprizone co-treated with Benztropine] results in decreased expression of GTF2F1 protein (PMID 34122009)
- [Cuprizone co-treated with Benztropine] results in decreased expression of GYS1 protein (PMID 34122009)
- [Cuprizone co-treated with Benztropine] results in decreased expression of HAT1 protein (PMID 34122009)
- [Cuprizone co-treated with Benztropine] results in increased expression of HCFC1 protein (PMID 34122009)
- [Cuprizone co-treated with Benztropine] results in increased expression of HMCN2 protein (PMID 34122009)
- [Cuprizone co-treated with Benztropine] results in decreased expression of HNRNPK protein (PMID 34122009)
- [Cuprizone co-treated with Benztropine] results in increased expression of HPS3 protein (PMID 34122009)
- [Cuprizone co-treated with Benztropine] results in decreased expression of HSD17B4 protein (PMID 34122009)
- [Cuprizone co-treated with Benztropine] results in increased expression of HSP90B1 protein (PMID 34122009)
- [Cuprizone co-treated with Benztropine] results in decreased expression of JAM3 protein (PMID 34122009)
- [Cuprizone co-treated with Benztropine] results in increased expression of JPT2 protein (PMID 34122009)
- [Cuprizone co-treated with Benztropine] results in decreased expression of JSRP1 protein (PMID 34122009)
- [Cuprizone co-treated with Benztropine] results in decreased expression of KARS1 protein (PMID 34122009)
- [Cuprizone co-treated with Benztropine] results in increased expression of KLHDC2 protein (PMID 34122009)
- [Cuprizone co-treated with Benztropine] results in decreased expression of KLHL41 protein (PMID 34122009)
- [Cuprizone co-treated with Benztropine] results in increased expression of KTN1 protein (PMID 34122009)
- [Cuprizone co-treated with Benztropine] results in increased expression of LAMB1 protein (PMID 34122009)
- [Cuprizone co-treated with Benztropine] results in increased expression of LAMC1 protein (PMID 34122009)
- [Cuprizone co-treated with Benztropine] results in increased expression of LIMA1 protein (PMID 34122009)
- [Cuprizone co-treated with Benztropine] results in decreased expression of LSS protein (PMID 34122009)
- [Cuprizone co-treated with Benztropine] results in decreased expression of LTA4H protein (PMID 34122009)
- [Cuprizone co-treated with Benztropine] results in decreased expression of LUC7L protein (PMID 34122009)
- [Cuprizone co-treated with Benztropine] results in decreased expression of MAGEA9 protein (PMID 34122009)
- [Cuprizone co-treated with Benztropine] results in decreased expression of MAGEA9B protein (PMID 34122009)
- [Cuprizone co-treated with Benztropine] results in decreased expression of MAGED2 protein (PMID 34122009)
- [Cuprizone co-treated with Benztropine] results in decreased expression of MARCKSL1 protein (PMID 34122009)
- [Cuprizone co-treated with Benztropine] results in increased expression of MAT2B protein (PMID 34122009)
- [Cuprizone co-treated with Benztropine] results in decreased expression of METAP2 protein (PMID 34122009)
- [Cuprizone co-treated with Benztropine] results in decreased expression of MTDH protein (PMID 34122009)
- [Cuprizone co-treated with Benztropine] results in increased expression of MTHFD1L protein (PMID 34122009)
- [Cuprizone co-treated with Benztropine] results in decreased expression of NUMA1 protein (PMID 34122009)
- [Cuprizone co-treated with Benztropine] results in increased expression of NUP93 protein (PMID 34122009)
- [Cuprizone co-treated with Benztropine] results in increased expression of NXF1 protein (PMID 34122009)
- [Cuprizone co-treated with Benztropine] results in increased expression of OAT protein (PMID 34122009)
- [Cuprizone co-treated with Benztropine] results in decreased expression of PA2G4 protein (PMID 34122009)
- [Cuprizone co-treated with Benztropine] results in decreased expression of PAFAH1B1 protein (PMID 34122009)
- [Cuprizone co-treated with Benztropine] results in increased expression of PARP1 protein (PMID 34122009)
- [Cuprizone co-treated with Benztropine] results in increased expression of PC protein (PMID 34122009)
- [Cuprizone co-treated with Benztropine] results in decreased expression of PCBP1 protein (PMID 34122009)
- [Cuprizone co-treated with Benztropine] results in decreased expression of PDIA6 protein (PMID 34122009)
- [Cuprizone co-treated with Benztropine] results in decreased expression of PGM3 protein (PMID 34122009)
- [Cuprizone co-treated with Benztropine] results in decreased expression of PHF14 protein (PMID 34122009)
- [Cuprizone co-treated with Benztropine] results in decreased expression of PIN1 protein (PMID 34122009)
- [Cuprizone co-treated with Benztropine] results in decreased expression of PNMA8A protein (PMID 34122009)
- [Cuprizone co-treated with Benztropine] results in decreased expression of PON3 protein (PMID 34122009)
- [Cuprizone co-treated with Benztropine] results in decreased expression of PPA1 protein (PMID 34122009)
- [Cuprizone co-treated with Benztropine] results in increased expression of PPP1R12A protein (PMID 34122009)
- [Cuprizone co-treated with Benztropine] results in decreased expression of PPP1R14B protein (PMID 34122009)
- [Cuprizone co-treated with Benztropine] results in decreased expression of PRKAR2A protein (PMID 34122009)
- [Cuprizone co-treated with Benztropine] results in increased expression of PRKCSH protein (PMID 34122009)
- [Cuprizone co-treated with Benztropine] results in decreased expression of PRPF6 protein (PMID 34122009)
- [Cuprizone co-treated with Benztropine] results in decreased expression of PTCD3 protein (PMID 34122009)
- [Cuprizone co-treated with Benztropine] results in increased expression of RBM15 protein (PMID 34122009)
- [Cuprizone co-treated with Benztropine] results in increased expression of RIC8A protein (PMID 34122009)
- [Cuprizone co-treated with Benztropine] results in decreased expression of RPL10A protein (PMID 34122009)
- [Cuprizone co-treated with Benztropine] results in decreased expression of RPL24 protein (PMID 34122009)
- [Cuprizone co-treated with Benztropine] results in decreased expression of RPLP1 protein (PMID 34122009)
- [Cuprizone co-treated with Benztropine] results in decreased expression of RPS12 protein (PMID 34122009)
- [Cuprizone co-treated with Benztropine] results in decreased expression of RPS18 protein (PMID 34122009)
- [Cuprizone co-treated with Benztropine] results in decreased expression of SAE1 protein (PMID 34122009)
- [Cuprizone co-treated with Benztropine] results in increased expression of SATB2 protein (PMID 34122009)
- [Cuprizone co-treated with Benztropine] results in increased expression of SEC23A protein (PMID 34122009)
- [Cuprizone co-treated with Benztropine] results in decreased expression of SERBP1 protein (PMID 34122009)
- [Cuprizone co-treated with Benztropine] results in decreased expression of SH3PXD2B protein (PMID 34122009)
- [Cuprizone co-treated with Benztropine] results in decreased expression of SHMT1 protein (PMID 34122009)
- Benztropine inhibits the reaction [SLC22A2 protein results in increased uptake of 4-(4-dimethylaminostyryl)-1-methylpyridinium] (PMID 21599003)
- [Cuprizone co-treated with Benztropine] results in increased expression of SLC38A2 protein (PMID 34122009)
- [Cuprizone co-treated with Benztropine] results in increased expression of SLC3A2 protein (PMID 34122009)
- Benztropine inhibits the reaction [SLC6A3 protein results in increased uptake of Dopamine] (PMID 17250655)
- [Cuprizone co-treated with Benztropine] results in decreased expression of SMC3 protein (PMID 34122009)
- [Cuprizone co-treated with Benztropine] results in decreased expression of SMU1 protein (PMID 34122009)
- [Cuprizone co-treated with Benztropine] results in decreased expression of SNRNP200 protein (PMID 34122009)
- [Cuprizone co-treated with Benztropine] results in increased expression of STAT3 protein (PMID 34122009)
- [Cuprizone co-treated with Benztropine] results in decreased expression of STUB1 protein (PMID 34122009)
- [Cuprizone co-treated with Benztropine] results in decreased expression of SUN1 protein (PMID 34122009)
- [Cuprizone co-treated with Benztropine] results in decreased expression of TCAF1 protein (PMID 34122009)
- [Cuprizone co-treated with Benztropine] results in decreased expression of TGOLN2 protein (PMID 34122009)
- [Cuprizone co-treated with Benztropine] results in decreased expression of TNKS1BP1 protein (PMID 34122009)
- [Cuprizone co-treated with Benztropine] results in increased expression of TOMM34 protein (PMID 34122009)
- [Cuprizone co-treated with Benztropine] results in increased expression of TRIM28 protein (PMID 34122009)
- [Cuprizone co-treated with Benztropine] results in increased expression of TSPAN3 protein (PMID 34122009)
- [Cuprizone co-treated with Benztropine] results in increased expression of TTC21A protein (PMID 34122009)
- [Cuprizone co-treated with Benztropine] results in decreased expression of TTYH3 protein (PMID 34122009)
- [Cuprizone co-treated with Benztropine] results in decreased expression of TWF2 protein (PMID 34122009)
- [Cuprizone co-treated with Benztropine] results in decreased expression of UBA2 protein (PMID 34122009)
- [Cuprizone co-treated with Benztropine] results in decreased expression of UCHL1 protein (PMID 34122009)
- [Cuprizone co-treated with Benztropine] results in decreased expression of UNC45B protein (PMID 34122009)
- [Cuprizone co-treated with Benztropine] results in increased expression of UQCRC2 protein (PMID 34122009)
- [Cuprizone co-treated with Benztropine] results in increased expression of USP10 protein (PMID 34122009)
- [Cuprizone co-treated with Benztropine] results in decreased expression of WARS1 protein (PMID 34122009)
- [Cuprizone co-treated with Benztropine] results in increased expression of XPO7 protein (PMID 34122009)
- [Cuprizone co-treated with Benztropine] results in decreased expression of ZBTB42 protein (PMID 34122009)

Effects on cell and tissue processes:
- Benztropine results in increased positive regulation of protein localization to cell surface, in HEK293 Cells (PMID 27555326)
- [Benztropine results in increased positive regulation of protein localization to cell surface] which affects the localization of SLC6A3 protein, in HEK293 Cells (PMID 27555326)
